Regulon: SMb21598 regulon
Organism: Rhizobium sp. NGR234
Source: RegPrecise 3
Regulator type: Transcription factor
Size: 7 genes in 2 operons
Method: comparative genomics reconstruction; positions are relative to the first gene's start codon
Biological process: Sugar utilization
Regulator family: LacI
Regulator locus tag: NGR_b15600
Regulog: SMb21598 - Rhizobiales

Regulated operons:
Operon COG0673-COG1082-SMb21595-SMb21594-SMb21593-SMb21592
  Site: TTCCGTAAACGTTTACGGAC at -98 (score 6.4)
  COG0673 (NGR_b15590): Predicted dehydrogenases and related proteins
  COG1082 (NGR_b15580): Sugar phosphate isomerases/epimerases
  SMb21595 (NGR_b15570): Sugar ABC transporter, periplasmic sugar-binding protein
  SMb21594 (NGR_b15560): Sugar ABC transporter, membrane spanning protein
  SMb21593 (NGR_b15550): Sugar ABC transporter, inner membrane protein
  SMb21592 (NGR_b15540): Sugar ABC transporter, ATP-binding protein
Operon SMb21598
  Site: GTCCGTAAACGTTTACGGAA at -63 (score 6.8)
  SMb21598 (NGR_b15600): Transcriptional regulator for sugar utilization, LacI family
